Category: Speedy/RINGO cell cycle regulator family
Organism: Homo sapiens
Source: HGNC, mainclass

Members (22):
SPDYA, SPDYC, SPDYE1, SPDYE10, SPDYE11, SPDYE12, SPDYE13, SPDYE14, SPDYE15, SPDYE16, SPDYE17, SPDYE18, SPDYE2, SPDYE21, SPDYE2B, SPDYE3, SPDYE4, SPDYE5, SPDYE6, SPDYE7P, SPDYE8, SPDYE9